# CopR regulon

Organism: Lactobacillus acidophilus NCFM
Source: RegPrecise 3
Regulator type: Transcription factor
Regulation mode: repressor
Size: 4 genes in 1 operons
Method: comparative genomics reconstruction; positions are relative to the first gene's start codon

Regulated operons:
Operon copR-copA2-copA3-copA
  Site: ATAGTTACATTTGTAAACGA at -32 (score 6.1)
  copR (LBA1963): Copper transport transcriptional regulator CopR, CopY family
  copA2 (LBA1964): Copper-exporting ATPase (EC 3.6.3.4)
  copA3 (LBA1965): Copper-exporting ATPase (EC 3.6.3.4)
  copA (LBA1966): Copper-translocating P-type ATPase (EC 3.6.3.4)

Biological process: Copper homeostasis
Effector: Copper ion, (Cu2+)
Regulator family: CopY
Regulator locus tag: LBA1963
Regulog: CopR - Lactobacillaceae
